Possible Homo sapiens genes, matched automatically to the figure's text: AREG, MST1, CTCF, LATS1, LATS2, TGFB1

Caption: Effects of natural compounds in the Hippo pathway. The Hippo pathway is affected by natural agents that regulate the core Hippo kinases at transcriptional and posttranscriptional levels, resulting in the regulation of the expression of downstream genes. LATS1/2, large tumor suppressor kinase 1/2; MST1/2, mammalian sterile 20‐like 1/2; YAP, yes‐associated protein. Source: Created in https://BioRender.com
Paper: Targeting the Hippo/YAP Pathway: A Promising Approach for Cancer Therapy and Beyond. Rajni Bala, et al. MedComm (2020). 2025 Sep;6(9). PMC12394893, F5
Pathway figure: Natural compounds in the Hippo pathway
